SynGO synapse annotation of Ngdn
Organism: Rattus norvegicus
Type: Gene Ontology causal activity model
Rationale: [Fig.2: "Gld2 regulates basal and NMDA-induced dendritic poly(A)" - "NMDA treatment (100 nM, 30 seconds) increased dendritic oligo(dT) FISH intensity by 55% in distal regions as compared to control (Figure 2B), which was abrogated by the NMDAR antagonist APV (data not shown). NMDA did not affect dendritic αCaMKII mRNA levels (Figure 2B,S2B), indicating negligible transcript transport to distal dendrites during the brief stimulation. To determine if dendritic polyadenylation was sensitive to Gld2, neurons were transduced with lentiviruses expressing Gld2 shRNA or a control (Figure S5). Depletion of Gld2 reduced dendritic oligo(dT) FISH signals relative to controls (Figure 2C,D), indicating that this enzyme regulates dendritic polyadenylation."] [Fig.4: "Identification of mRNAs whose polyadenylation is controlled by Gld2" - "The data presented above imply that Gld2 controls dendritic polyadenylation and translation of specific mRNAs. To identify them, RNA was extracted from hippocampal neurons transduced with Gld2 shRNA-expressing or control lentivirus...Twenty-seven of these mRNAs have been implicated in synaptic plasticity and/or nervous system disorders; five were selected and the microarray data were validated by qRTPCR (Figure 4C). HuD (RNA binding protein) and Neto2 (kainate receptor modulator) mRNAs were reduced in the total and poly(A) RNA fractions following Gld2 knockdown, suggesting that they became unstable or their transcription was indirectly reduced upon Gld2 depletion. NR2A (NMDAR subunit) and Ago3 (Piwi protein) mRNAs were reduced only in the poly(A) RNA fraction, suggesting that their poly(A) tails were shortened by Gld2 depletion without affecting stability..."] [Fig.5: "Bidirectional control of NR2A protein expression by Gld2 and Ngd" - "Upon Gld2 knockdown in hippocampal neurons, HuD and NR2A protein levels decreased by 27% and 31%, respectively (neither tubulin nor HuR was significantly affected) (Figure 5A). Conversely, depletion of Ngd, a translational repressor that inhibits eIF4F assembly (Jung et al. 2006), resulted in a 40% increase in NR2A (HuD was not measured; note that although tubulin was unaffected, the NMDAR subunit NR1 increased by ~20%) (Figure 5B). To determine if this regulation occurs in dendrites, we performed immunocytochemistry for NR2A following depletion of Gld2 or Ngd. While NR1 signal was not significantly altered, depletion of Gld2 reduced dendritic NR2A by ~20% and depletion of Ngd increased it by 30% (Figure 5C,D)."] [Fig.6: "NMDA induces Gld2-dependent polyadenylation and translation of NR2A mRNA"] Fig.7: "shRNA-mediated knockdown of Gld2 and Ngd impair LTP at medial perforant pathway to DG granule cell synapses". Experimental description: - "Rat hippocampal neuron cultures were prepared as described"

Annotated activities:
1. activity of Ngdn [RNAi, field potential recording: PMID 22727665]
   part of: postsynaptic modulation of chemical synaptic transmission (occurs in perforant pathway to dendrate granule cell synapse) [PMID 22727665]

Gene products: Ngdn